Organism: Homo sapiens

Regulation collected from pathway and interaction resources:
- FOXP3 (Forkhead box protein P3) regulates transcription of [this gene product] [HTRIdb; PMID 20554955]
- Binding partners, no direction known: CASP10 [HINT, InnateDB, IntAct, Lit-BM-17; PMID 19557502, 21988832]; IRF3 [InnateDB, IntAct; PMID 24807708]; UBC [BioGRID, HINT, InnateDB; PMID 31494268, 19285159, 28190767]

Intercellular roles and location: intracellular, receptor

Target: RIOK3
Identifier: O14730
Protein name: Serine/threonine-protein kinase RIO3